TNFSF11
Organism: Homo sapiens
Protein name: Tumor necrosis factor ligand superfamily member 11

Ligands in cell-cell communication lists:
- TNFRSF11B (Tumor necrosis factor receptor superfamily member 11B): listed by HPMR (via LIANA), Qiao 2014; most lists have ligand and receptor the other way round